# IKBKG
Type: protein
Organism: Homo sapiens
Identifier: Q9Y6K9
Protein name: NF-kappa-B essential modulator

Curated causal relations that act on it:
1. RIPK2 (Receptor-interacting serine/threonine-protein kinase 2) up-regulates the activity of IKBKG (indirect); target in IKK-complex.
  Evidence (PMID 16493424; Homo sapiens): In the case of NOD2, activation of RICK leads to K63 (Lys63)-linked polyubiquitylation of IKKgamma, the scaffold of the inhibitor of NF-kappaB (IkappaB)-kinase complex (the IKK complex), which also consists of IKKalpha and IKKbeta. This is followed by the phosphorylation of IKKbeta, as well as the phosphorylation of IkappaB and the release of nuclear factor-kappaB (NF-kappaB) for translocation to the nucleus. So, in activating the IKK complex, RICK either activates an E3 ubiquitin ligase that promotes K63-linked polyubiquitylation or inhibits an enzyme (such as cylindromatosis protein, CYLD) that de-ubiquitylates proteins that are modified with K63-linked polyubiquitin, so RICK does not require its own kinase activity for this function.
2. RUSC1 (AP-4 complex accessory subunit RUSC1) stabilizes IKBKG.
  Evidence (PMID 19365808; Homo sapiens, HEK-293 cell): NESCA interacts with the IKK complex by the N-terminal region of NEMO. This experiment revealed that the overexpression of NESCA completely abolished the TRAF6-mediated polyubiquitination of NEMO, as it appears by using either anti-HA (Fig. 5A) or anti-NEMO (Fig. 5B) antibodies on immunoprecipitated extracts.
3. BCL10 (B-cell lymphoma/leukemia 10) up-regulates IKBKG by binding; target in IKK-complex.
  Evidence (PMID 18287044; Homo sapiens): Here, we show that bcl10 undergoes k63-linked polyubiquitination in response to t cell activation and subsequently binds nemo, the regulatory subunit of ikk.
4. MAP3K7 (Mitogen-activated protein kinase kinase kinase 7) up-regulates the activity of IKBKG by binding; target in IKK-complex.
  Evidence (PMID 20038579; Homo sapiens): This result suggests that ikkgamma/nemo binds to the polyubiquitinated tak1.
5. RIPK1 (Receptor-interacting serine/threonine-protein kinase 1) up-regulates the activity of IKBKG by binding; target in IKK-complex.
  Evidence (PMID 16603398; Homo sapiens): Interestingly, polyubiquitinated rip1 recruits ikk through the binding between the polyubiquitin chains and nemo, a regulatory subunit of the ikk complex. Mutations of nemo that disrupt its polyubiquitin binding also abolish ikk activation.
6. RNF31 (E3 ubiquitin-protein ligase RNF31) up-regulates the activity of IKBKG by polyubiquitination.
  Evidence (PMID 24469399; Homo sapiens, HEK-293 cell): Involvement of Gln271 and Asp275 of NEMO in LUBAC-mediated linear polyubiquitination.vHOIP NZF1 also recognizes NEMO, and this recognition is involved in linear polyubiquitination of NEMO. Linear chains conjugated to NEMO are recognized by NEMO in trans on another IKK complex, thereby inducing multimerization of the IKK complex and trans autophosphorylation of IKK2.
7. EGLN3 (Prolyl hydroxylase EGLN3) down-regulates the activity of IKBKG by binding.
  Evidence (PMID 23732909; Homo sapiens, HEK-293 cell): Here we report that EGLN3, but not EGLN1 or -2, interacts with and inhibits K63-linked ubiquitination of IKKγ. The effect appears to be related to inhibition of IKKγ ubiquitination mediated by cIAP1 rather than to stimulation of IKKγ deubiquitination by the deubiquitinases A20 and CYLD (cylindromatosis). EGLN3 does not affect the protein levels of cIAP1 or its E2 ubiquitin-conjugating enzymes UbcH5 and Ubc13. EGLN3 hydroxylase activity is not responsible for its effect on IKKγ ubiquitination and NF-κB signaling. Instead, interaction with IKKγ is required for the ability of EGLN3 to inhibit IKKγ ubiquitination and IKK-NF-κB signaling.
8. BPLF1 (Large tegument protein deneddylase, Human herpesvirus 4 strain B95-8) down-regulates the activity of IKBKG by deubiquitination.
  Evidence (PMID 24586164; Homo sapiens): In the current study, we have found that BPLF1 interferes with innate immune activation by targeting multiple intermediates along the TLR signal transduction pathway, including TRAF6, NEMO, and IκBα. BPLF1 can remove ubiquitin tags from proteins in the TLR signaling cascade. This inhibits TLR signaling and decreases the expression of immune response genes.
9. ATM (Serine-protein kinase ATM) down-regulates the activity of IKBKG by phosphorylation at Ser85 (ELLHFQAsQREEKEF); target in IKK-complex.
  Evidence (PMID 16497931; Homo sapiens): Atm phosphorylates serine-85 of nemo to promote its ubiquitin-dependent nuclear export.
10. FGR (Tyrosine-protein kinase Fgr) down-regulates the activity of IKBKG by phosphorylation at Tyr374 (PLPPAPAyLSSPLAL).
  Evidence (PMID 23131831; Homo sapiens, HEK-293 cell): Either IKKγ/NEMO WT or the Y374F mutant was coexpressed with each member of the Src family protein tyrosine kinases (SF-PTKs) in HEK 293T cells. Our study thus demonstrates that the Y374 or S377 residue located at the C-terminal proline-rich domain of human IKKγ/NEMO undergoes phosphorylation upon TNF-α treatment or KvFLIP expression, respectively, resulting in the suppression of IKKγ/NEMO activity to induce NF-κB activation.
11. FYN (Tyrosine-protein kinase Fyn) down-regulates the activity of IKBKG by phosphorylation at Tyr374 (PLPPAPAyLSSPLAL).
  Evidence (PMID 23131831; Homo sapiens, HEK-293 cell): Either IKKγ/NEMO WT or the Y374F mutant was coexpressed with each member of the Src family protein tyrosine kinases (SF-PTKs) in HEK 293T cells. Our study thus demonstrates that the Y374 or S377 residue located at the C-terminal proline-rich domain of human IKKγ/NEMO undergoes phosphorylation upon TNF-α treatment or KvFLIP expression, respectively, resulting in the suppression of IKKγ/NEMO activity to induce NF-κB activation.
12. GSK3B (Glycogen synthase kinase-3 beta) down-regulates the quantity of IKBKG by phosphorylation.
  Evidence (PMID 27929056; Homo sapiens): For analysis of phosphorylation of NEMO on Ser8 and Ser17 by GSK-3, we generated phospho-specific antibodies (anti-phospho-NEMO-Ser8 and anti-phospho-NEMO-Ser17) while anti-phospho-NEMO-Ser31 and anti-phospho-NEMO-Ser43 were commercially available. Indeed, GSK-3β was able to phosphorylate all four serines of rhNEMO in a time-dependent manner in an in vitro kinase assay (Fig. 3a). In this study, we identified NEMO as a GSK-3β substrate that is phosphorylated at several serine residues located within the N-terminal domain. The kinase forms a complex with wild-type NEMO while point mutations of NEMO at the specific serines abrogated GSK-3β binding and subsequent phosphorylation of NEMO resulting in its destabilization
13. IKBKB (Inhibitor of nuclear factor kappa-B kinase subunit beta) down-regulates the activity of IKBKG by phosphorylation at Ser85 (ELLHFQAsQREEKEF), Ser68 (LRDAIRQsNQILRER); acting in IKK-complex; target in IKK-complex.
  Evidence (PMID 17977820; Homo sapiens): In this study we analyze the ikkbeta-mediated phosphorylation of the ikk-binding domain of nemo. In vitro, ikkbeta phosphorylates three serine residues in the domain of nemo at positions 43, 68, and 85. However, mutational analysis revealed that only the phosphorylation of serine 68 in the center of the ikk-binding domain plays an essential role for the formation and the function of the ikk complex. Thus, ser(68) phosphorylation attenuates the amino-terminal dimerization of nemo as well as the ikkbeta-nemo interaction. I
14. IKK-complex (complex: IKBKB, CHUK, IKBKG) down-regulates the activity of IKBKG by phosphorylation at Ser68 (LRDAIRQsNQILRER), Ser85 (ELLHFQAsQREEKEF); target in IKK-complex.
  Evidence (PMID 17977820; Homo sapiens): In this study we analyze the ikkbeta-mediated phosphorylation of the ikk-binding domain of nemo. In vitro, ikkbeta phosphorylates three serine residues in the domain of nemo at positions 43, 68, and 85. However, mutational analysis revealed that only the phosphorylation of serine 68 in the center of the ikk-binding domain plays an essential role for the formation and the function of the ikk complex. Thus, ser(68) phosphorylation attenuates the amino-terminal dimerization of nemo as well as the ikkbeta-nemo interaction. I
15. LYN (Tyrosine-protein kinase Lyn) down-regulates the activity of IKBKG by phosphorylation at Tyr374 (PLPPAPAyLSSPLAL).
  Evidence (PMID 23131831; Homo sapiens, HEK-293 cell): Either IKKγ/NEMO WT or the Y374F mutant was coexpressed with each member of the Src family protein tyrosine kinases (SF-PTKs) in HEK 293T cells. Our study thus demonstrates that the Y374 or S377 residue located at the C-terminal proline-rich domain of human IKKγ/NEMO undergoes phosphorylation upon TNF-α treatment or KvFLIP expression, respectively, resulting in the suppression of IKKγ/NEMO activity to induce NF-κB activation.
16. PRKDC (DNA-dependent protein kinase catalytic subunit) down-regulates the activity of IKBKG by phosphorylation at Ser43 (PAMLHLPsEQGAPET).
  Evidence (PMID 31932854; in vitro): Here, we show that DNA-dependent protein kinase (DNA-PK), an enzyme involved in DNA double-strand break (DSB) repair, triggers the phosphorylation of NEMO by genotoxic stress, thereby enabling shuttling of NEMO through the nucleus with subsequent NF-κB activation. We identified serine 43 of NEMO as a DNA-PK phosphorylation site and point mutation of this serine to alanine led to a complete block of NF-κB activation by ionizing radiation (IR).
17. SRC (Proto-oncogene tyrosine-protein kinase Src) down-regulates the activity of IKBKG by phosphorylation at Tyr374 (PLPPAPAyLSSPLAL).
  Evidence (PMID 23131831; Homo sapiens, HEK-293 cell): Either IKKγ/NEMO WT or the Y374F mutant was coexpressed with each member of the Src family protein tyrosine kinases (SF-PTKs) in HEK 293T cells. Our study thus demonstrates that the Y374 or S377 residue located at the C-terminal proline-rich domain of human IKKγ/NEMO undergoes phosphorylation upon TNF-α treatment or KvFLIP expression, respectively, resulting in the suppression of IKKγ/NEMO activity to induce NF-κB activation.
18. hsamir7085p (microRNA) represses the expression of IKBKG by post transcriptional regulation.
  Evidence (PMID 25623956; Homo sapiens, human aortic endothelial cell): Transfection of endothelial cells with pre-miR-708 reduced IKK-γ protein levels compared to control groups.
19. IKBKB (Inhibitor of nuclear factor kappa-B kinase subunit beta) acts, with unknown effect, on IKBKG by phosphorylation at Ser31 (QDVLGEEsPLGKPAM), Ser43 (PAMLHLPsEQGAPET), Ser376 (PPAPAYLsSPLALPS); acting in IKK-complex; target in IKK-complex.
  Evidence (PMID 12657630; Homo sapiens): IKKbeta phosphorylates human IKKgamma at Ser-31, Ser-43, and Ser-376. IKKβ mediates IKKγ phosphorylation under physiologic signaling conditions. IKKγ is chronically phosphorylated in cells expressing the HTLV1 Tax oncoprotein, which interfaces directly with the IκB kinase complex.both Tax and TNF induce phosphorylation of human IKKγ at Ser-31, Ser-43, and Ser-376.
  Evidence (PMID 12657630; Homo sapiens): IKKbeta phosphorylates human IKKgamma at Ser-31, Ser-43, and Ser-376 Thus far, we have no compelling evidence that inducible phosphorylation of these IKKgamma domains is important for their assigned functions.
  Evidence (PMID 17977820; Homo sapiens): In this study we analyze the ikkbeta-mediated phosphorylation of the ikk-binding domain of nemo. In vitro, ikkbeta phosphorylates three serine residues in the domain of nemo at positions 43, 68, and 85. However, mutational analysis revealed that only the phosphorylation of serine 68 in the center of the ikk-binding domain plays an essential role for the formation and the function of the ikk complex. Thus, ser(68) phosphorylation attenuates the amino-terminal dimerization of nemo as well as the ikkbeta-nemo interaction.
20. IKK-complex (complex: IKBKB, CHUK, IKBKG) acts, with unknown effect, on IKBKG by phosphorylation at Ser376 (PPAPAYLsSPLALPS), Ser43 (PAMLHLPsEQGAPET); target in IKK-complex.
  Evidence (PMID 12657630; Homo sapiens): Phosphopeptide-mapping experiments with metabolically radiolabeled cells indicate that ikkbeta phosphorylates human ikkgamma at ser-31, ser-43, and ser-376
  Evidence (PMID 17977820; Homo sapiens): In this study we analyze the ikkbeta-mediated phosphorylation of the ikk-binding domain of nemo. In vitro, ikkbeta phosphorylates three serine residues in the domain of nemo at positions 43, 68, and 85. However, mutational analysis revealed that only the phosphorylation of serine 68 in the center of the ikk-binding domain plays an essential role for the formation and the function of the ikk complex. Thus, ser(68) phosphorylation attenuates the amino-terminal dimerization of nemo as well as the ikkbeta-nemo interaction. I